dehydroprobetaenone I (cpd38627) in ModelSEED biochemistry

formula C21H34O2, charge 0; SMILES CC[C@@H](C)[C@H]1C(C)=C[C@H]2C[C@@H](C)C[C@@H](C)[C@@H]2[C@@]1(C)C(=O)/C=C\O; InChIKey BINVZINZKJFBTL-QQJLSPJJSA-N

ChEBI 145061

Formed in:
- 5 S-Adenosyl-L-methionine + Acetyl-CoA + 22 H+ + 7 Malonyl-CoA + 10 Donor-H2 <=> 6 H2O + 8 CoA + 7 CO2 + 5 S-Adenosyl-homocysteine + 10 Sulfur-Acceptors + dehydroprobetaenone I (rxn53130)
Consumed in:
- 3 NADPH + 3 O2 + 3 H+ + dehydroprobetaenone I => 3 H2O + 3 NADP + betaenone C (rxn55137)
- NADPH + O2 + H+ + dehydroprobetaenone I => H2O + NADP + epoxybetaenone (rxn55138)
- 2 H+ + Donor-H2 + dehydroprobetaenone I <=> Sulfur-Acceptors + probetaenone I (rxn55139)